St8sia1, ST8 alpha-N-acetyl-neuraminide alpha-2,8-sialyltransferase 1 (Rattus norvegicus)

Lipid-related gene in the LIPID MAPS Proteome Database (LMP012491). Gene ID 25280.

Synonyms: Siat8; Siat8a;
Alternate names: alpha-N-acetylneuraminide alpha-2,8-sialyltransferase; GD3 synthase; alpha-2, 8-sialytransferase; alpha-2,8-sialyltransferase; sialyltransferase 8 (alpha-2 8-sialytransferase) A; alpha-N-acetylneuraminate: alpha-2,8-sialytransferase; Sialyltransferase 8 (alpha-N-acetylneuraminate: alpha-28-sialytransferase GD3 synthase); Sialyltransferase 8 A (alpha-N-acetylneuraminate: alpha-28-sialytransferase GD3 synthase) GenBank no: U53883;
Map Location: 4q44
Summary: an alpha-2,8-sialyltransferase that catalyzes the biosynthesis of GT1a and GQ1b as well as GD3 [RGD, Feb 2006]